MNXR179529: RXN-8335

Reaction: 3,4,6-trihydroxy-cis-cinnamate = esculetin
Not balanced or not checked.
Compounds:
- 3,4,6-trihydroxy-cis-cinnamate (MNXM481963; seedM:cpd25046), C9H7O5, charge -1, SMILES O=C([O-])/C=C\C1=CC(O)=C(O)C=C1O
- esculetin (MNXM8593; chebi:490095), C9H6O4, charge 0, SMILES O=C1C=CC2=CC(O)=C(O)C=C2O1

The same reaction in each source database:
- ModelSEED rxn30954 (RXN-8335; reac_1072): 3,4,6-trihydroxy-cis-cinnamate = Esculetin
